Pathway: adenosylcobalamin biosynthesis
Organism: Sulfolobus acidocaldarius (strain ATCC 33909 / DSM 639 / JCM 8929 / NBRC 15157 / NCIMB 11770)

Class: Cofactor biosynthesis

Sub-pathway: cob(II)yrinate a,c-diamide from sirohydrochlorin (anaerobic route)
Step 1 of 10: Sirohydrochlorin cobaltochelatase, gene cbiX (Saci_0830), UniProt Q4JAI2, EC 4.99.1.3
  Co-sirohydrochlorin + 2 H(+) = sirohydrochlorin + Co(2+) [RHEA:15893]
  Evidence for the pathway: by sequence model
Step 6 of 10: Cobalt-precorrin-5B C(1)-methyltransferase, gene cbiD (Saci_0397), UniProt Q4JBL6, EC 2.1.1.195
  Co-precorrin-5B + S-adenosyl-L-methionine = Co-precorrin-6A + S-adenosyl-L-homocysteine [RHEA:26285]
  Function: Catalyzes the methylation of C-1 in cobalt-precorrin-5B to form cobalt-precorrin-6A.
  Evidence for the pathway: by sequence model
Step 8 of 10: Probable cobalt-precorrin-6B C(15)-methyltransferase (decarboxylating), gene cbiT (Saci_0396), UniProt Q4JBL7, EC 2.1.1.196
  Co-precorrin-6B + S-adenosyl-L-methionine = Co-precorrin-7 + S-adenosyl-L-homocysteine + CO2 [RHEA:36067]
  Function: Catalyzes the methylation of C-15 in cobalt-precorrin-6B followed by the decarboxylation of C-12 to form cobalt-precorrin-7.
  Evidence for the pathway: by sequence model
Step 10 of 10: Cobyrinate a,c-diamide synthase, gene cbiA (Saci_0825), UniProt Q4JAI7, EC 6.3.5.11
  cob(II)yrinate + 2 L-glutamine + 2 ATP + 2 H2O = cob(II)yrinate a,c diamide + 2 L-glutamate + 2 ADP + 2 phosphate + 2 H(+) [RHEA:26289]
  Cofactors: Mg(2+)
  Evidence for the pathway: by sequence model

Sub-pathway: adenosylcobalamin from cob(II)yrinate a,c-diamide
Step 7 of 7: Adenosylcobinamide-GDP ribazoletransferase, gene cobS (Saci_0412), UniProt Q4JBK2, EC 2.7.8.26
  alpha-ribazole + adenosylcob(III)inamide-GDP = adenosylcob(III)alamin + GMP + H(+) [RHEA:16049]
  alpha-ribazole 5'-phosphate + adenosylcob(III)inamide-GDP = adenosylcob(III)alamin 5'-phosphate + GMP + H(+) [RHEA:23560]
  Cofactors: Mg(2+)
  Location: Cell membrane; Multi-pass membrane protein
  Evidence for the pathway: by sequence model
